H2-D1 (MGI:MGI:95896)
Organism: Mus musculus
Type: Gene Ontology causal activity model

Annotated activities:
- H2-D1 acts causally upstream of or within negative regulation of neuron projection development [genetic interaction: PMID 20018625]
- H2-D1 acts causally upstream of or within antigen processing and presentation of endogenous peptide antigen via MHC class I via ER pathway, TAP-dependent [direct assay: PMID 1538753]
- H2-D1 acts causally upstream of or within positive regulation of T cell mediated cytotoxicity [direct assay: PMID 1538753]
- H2-D1 has protein binding; input Tap1 [physical interaction: PMID 14735325]
- H2-D1 has protein binding; input Bcap31 [physical interaction: PMID 15187134]
- H2-D1 has protein binding; input B2m [physical interaction: PMID 14735325]
- H2-D1 has protein binding; input Tap2 [physical interaction: PMID 14735325]
Other statements:
- H2-D1 (located in external side of plasma membrane (part of T cell)) [direct assay: PMID 1538753]
- H2-D1 (located in external side of plasma membrane) [direct assay: PMID 12902470]
- H2-D1 (located in plasma membrane) [direct assay: PMID 14735325]